Pathway figure: Schematic explanation main drivers and mechanism contributing to sarcopenia in patients with liver cirrhosis
Paper: Sarcopenia in Chronic Liver Disease: A Metabolic Perspective. Ramesh Kumar, et al. J Clin Transl Hepatol. 2022 Dec 28;10(6):1213-1222. PMC9634780, F1
Automatic matches of the figure's words to Homo sapiens gene names (unchecked): IGF1, FBN1, TNF, IL1B, IL6, IRF6, UPP1, MRFAP1L2, UPRT

Caption: Sarcopenia in chronic liver disease is a multifactorial disorder with a complex pathophysiology associated with a dysregulated muscle protein turnover. Numerous factors such as hyperammonemia, hypogonadism, impaired insulin/IGF-1 signaling, pro-inflammatory cytokines, and depleted glycogen stores are involved in the pathophysiology of sarcopenia in cirrhosis. Hyperammonemia contributed by decreased hepatic mass, portosystemic shunt, and gut dysbiosis lead to an increased myostatin expression, cataplerosis of α-ketoglutarate, altered integrated stress response, and mitochondrial dysfunction, resulting in impaired muscles protein synthesis as well as increased muscles autophagy. Hypogonadism and impaired insulin/IGF-1 signaling in cirrhosis also result in increased myostatin expression. Depleted glycogen stores and an accelerated starvation in patients with liver cirrhosis lead to increased gluconeogenesis resulting in a low concentration of skeletal muscle amino acids (BCAA) contributing to sarcopenia. Physical inactivity, pro-inflammatory cytokines and poor insulin/IGF-1 transmission can all activate UPP, causing increased muscles protein breakdown. BCAA, branch chain amino acid; GH, growth hormone; IGF-1, insulin-like growth factor-1; IL-interleukin; LPS, lipopolysaccharide; Mt, mitochondrial; NH3, ammonia; O2, oxygen; TNF, tumor necrotic factor; UPP, ubiquitin-proteasome pathway.
